Metabolic interventions predicted by the OptForce algorithm
Metabolic engineering of the pentose phosphate pathway for enhanced limonene production in the cyanobacterium Synechocystis sp. PCC 6803. Po-Cheng Lin, et al. Sci Rep. 2017;7:17503. PMC5727528, F3

Metabolic interventions predicted by the OptForce algorithm. Up-regulation of rpe, rpi, and gpps (showed with pink arrows) leads to the improved production yield of limonene.

Candidate Homo sapiens genes, from OCR of the figure and alias matching: G6PD, RPE, KLHL27, RLIM
